CDR2
Organism: Homo sapiens
Identifier: Q01850
Protein name: Cerebellar degeneration-related protein 2

Regulation collected from pathway and interaction resources:
PKN1 (Serine/threonine-protein kinase N1) activates CDR2 [BioGRID, HINT, HPRD, HuRI, IntAct, PhosphoPoint, Wang; PMID 9637778, 25416956, 32296183]
ANAPC1+ANAPC10+ANAPC11+ANAPC13+ANAPC2+ANAPC4+ANAPC5+ANAPC7+CDC16+CDC23+CDC26+CDC27 complex inhibits CDR2 [SIGNOR; PMID 20383333]
FOXP3 (Forkhead box protein P3) regulates transcription of CDR2 [HTRIdb; PMID 20554955]
Binding partners, no direction known: C1orf216 [HuRI, IntAct; PMID 25416956, 32296183]; C4orf46 [HINT, HuRI, IntAct; PMID 33961781, 25416956, 32296183]; CCHCR1 [HuRI, IntAct; PMID 25416956, 32296183]; CDR2L [HINT, HuRI, IntAct; PMID 33961781, 32296183]; CHIC2 [HuRI, IntAct; PMID 25416956, 30886144, 32296183]; COX5B [HuRI, IntAct; PMID 25416956, 31515488, 32296183]; ENKD1 [HuRI, IntAct; PMID 25416956, 32296183]; FAM161A [HuRI, IntAct; PMID 25416956, 32296183]; HGS [HINT, HuRI, IntAct; PMID 26871637, 32296183]; LENG1 [HuRI, IntAct; PMID 25416956, 32296183]; MORF4L2 [HPRD, IntAct, Lit-BM-17, SPIKE; PMID 11988016, 17145710]; SCNM1 [HuRI, IntAct; PMID 25416956, 32296183]; SH2D4A [HuRI, IntAct; PMID 25416956, 32296183]; SMARCE1 [HuRI, IntAct; PMID 25416956, 32296183]; TCHP [HuRI, IntAct; PMID 25416956, 31515488, 32296183]; TRIM23 [HuRI, InnateDB, IntAct; PMID 25416956, 32296183]; TXLNA [HuRI, IntAct; PMID 25416956, 31515488, 32296183]; ZGPAT [HINT, HuRI, IntAct; PMID 26871637, 32296183]

Intercellular roles and location: intracellular